Disease: Craniofacial-deafness-hand syndrome
KEGG disease H00446
Category: Congenital malformation

Craniofacial-deafness-hand syndrome is inherited as an autosomal dominant or X-linked mutation characterized by a flat facial profile, hypoplastic nose, and a sensorineural hearing loss. A missense mutation in the PAX3 has been detected in patients with the disease.

[Genes]
- PAX3 (paired box 3)

[Classification]
- Human diseases in ICD-11 classification > 20 Developmental anomalies > Multiple developmental anomalies or syndromes > LD2H  Syndromic genetic deafness

[Cross-references]
- ICD-11: LD2H.Y
- MeSH: C536453
- OMIM: 122880

[References]
- Sommer A and Bartholomew DW. Craniofacial-deafness-hand syndrome revisited. Am J Med Genet A 123A:91-4 (2003) doi:10.1002/ajmg.a.20501
- Asher JH Jr et al. Missense mutation in the paired domain of PAX3 causes craniofacial-deafness-hand syndrome. PMID:8664898
- Sommer A et al. Previously undescribed syndrome of craniofacial, hand anomalies, and sensorineural deafness. Am J Med Genet 15:71-7 (1983) PMID:6859126
